UMP biosynthesis via salvage pathway in Brevibacillus brevis (strain 47 / JCM 6285 / NBRC 100599)

Class: Pyrimidine metabolism

Sub-pathway: UMP from uracil
Step 1 of 1: Uracil phosphoribosyltransferase, gene upp (BBR47_54680), UniProt C0Z818, EC 2.4.2.9
  UMP + diphosphate = 5-phospho-alpha-D-ribose 1-diphosphate + uracil [RHEA:13017]
  Cofactors: Mg(2+)
  Regulation: Allosterically activated by GTP.
  Evidence for the pathway: by sequence model

Sub-pathway: UMP from uridine
Step 1 of 1: Uridine kinase, gene udk (BBR47_19080), UniProt C0ZAS6, EC 2.7.1.48
  uridine + ATP = UMP + ADP + H(+) [RHEA:16825]
  cytidine + ATP = CMP + ADP + H(+) [RHEA:24674]
  Location: Cytoplasm
  Evidence for the pathway: by sequence model
